brf1b (ZFIN:ZDB-GENE-030131-6248)
GO-CAM causal activity model. Organism: Danio rerio.

Annotated activities:
- brf1b acts causally upstream of or within thrombocyte differentiation [PMID 25010335]
- brf1b acts causally upstream of or within cerebellum development [PMID 25561519]